p62-interacting partners and functions
p62: a versatile multitasker takes on cancer. Jorge Moscat, et al. Trends Biochem Sci. ;37(6):230-236. PMC3531712, F1

p62-interacting partners and functions. The PB1 domain of p62 binds and inhibits ERK1, which is crucial for the negative regulation of adipogenesis and obesity and the ensuing inflammation. p62 also interacts with PKCζ through a PB1-PB1 interaction. The ZZ zinc-finger domain binds RIP, which links p62 to NF-κB activation in the TNF pathway. The TB domain binds TRAF6, which is relevant in RANK-induced osteoclastogenesis, as well as in Ras-induced tumorigenesis. p62 also interacts with raptor, which restrains autophagy through mTOR activation. This inhibition of autophagy, because of p62’s ability to interact with LC3, serves to control p62 levels. The interaction with Keap1 might be important for the regulation of Nrf2 and the control of ROS levels. Finally, the UBA domain regulates the interaction of p62 with polyubiquitylated proteins targeted for degradation by the proteasome or autophagy.

Candidate Homo sapiens genes, from OCR of the figure and alias matching: TRAF6, KEAP1, MTOR
